Schematic diagram of the proposed divergent effects of astrocyte-specific Cp knockout on learning and memory function
The divergent effects of astrocyte ceruloplasmin on learning and memory function in young and old mice. Zhong-Da Li, et al. Cell Death Dis. 2022 Nov;13(11):1006. PMC9705310, F8

Astrocyte-specific Cp knockout blocks iron influx FPN1-CP pathway into the brain, leading to iron deficiency, decreased ferritin in neurons and oligodendrocytes, and increased iron levels in BMVECs of CpGfapcKO mice. Moreover, HP expression of neurons was up-regulated, enhancing the iron export from neurons and the iron deficiency of neuron. In young (6 M) CpGfapcKO mice, Iron deficiency can lead to abnormal adult hippocampal neurogenesis, synaptic formation, myelination and decreased 5-HT and NE synthesis. Finally, learning and memory dysfunction come into being. While in old (18 M) CpGfapcKO mice, iron accumulation with aging is attenuated. Thus, the level of oxidative stress is decreased, the MAPK (Erk/p38 phosphorylation, p-p38 and p-Erk) signaling activation is altered and the level of apoptosis is diminished. Besides, AD-like pathologies such as Aβ aggregation and Tau phosphorylation are also decreased, which may result from down-regulated iron contents. The decreased oxidative stress-induced apoptosis and hallmarks of AD may make the abilities of learning and memory improved at the old age.

Text mining of the figure suggests these Homo sapiens genes: CP, HP, TF, BAX
Text mining of the figure suggests these Mus musculus genes: Cp, Hp, Bax, Bc1
